Pathway: tRNA-queuosine biosynthesis
Organism: Heliobacterium modesticaldum (strain ATCC 51547 / Ice1)

Class: tRNA modification

Member: S-adenosylmethionine:tRNA ribosyltransferase-isomerase, gene queA (Helmi_17680), UniProt B0TF76, EC 2.4.99.17
  7-aminomethyl-7-carbaguanosine(34) in tRNA + S-adenosyl-L-methionine = epoxyqueuosine(34) in tRNA + adenine + L-methionine + 2 H(+) [RHEA:32155]
  Location: Cytoplasm
  Evidence for the pathway: by sequence model
